Canto-Encalada2022-FBA of simultaneous degradation of ammonia and pollutants (BioModels BIOMD0000001061): Isoquinoline alkaloid biosynthesis
Organism: Nitrosomonas europaea
1 reaction and 3 genes.
The model assigns no subsystems; reactions are grouped by the KEGG pathway of their KEGG reaction, so a group may be only a fragment of its pathway.

1. Tyrosine transaminase (TYRTA), EC 2.6.1.1, 2.6.1.5, 2.6.1.57, 2.6.1.9
   2-Oxoglutarate + L-Tyrosine <-> 3-(4-Hydroxyphenyl)pyruvate + L-Glutamate  (cytosol)
   Genes: ALW85_RS04105 or ALW85_RS03390 or ALW85_RS01775